ER Stress, the Unfolded Protein Response and Osteoclastogenesis: A Review
ER Stress, the Unfolded Protein Response and Osteoclastogenesis: A Review. Wangli Huang, et al. Biomolecules. 2023 Jul;13(7):1050. PMC10377020, F2

RANKL–RANK-mediated signaling pathway in osteoclastogenesis. RANKL–RANK downstream signaling pathways NF-κB, MAPK, ROS, Ca2+-NFATc1, and Src promote osteoclast survival, proliferation, differentiation, and bone resorption activity by inducing the expression of osteoclast-specific genes: ATP6V0D2, TRAP, MMP9, CTSK, and DC-STAMP.

Text mining of the figure suggests these Homo sapiens genes: XS, TRAF6, TAB2, SRC, MITF, SIRPB1, OSCAR, NFATC1, ATP6V0D2, DCSTAMP, MMP9, 100187907, CTSK, MAF, KEAP1, NFATC2
